Pathway: L-histidine biosynthesis
Organism: Leptospira interrogans

Class: Amino-acid biosynthesis

Sub-pathway: L-histidine from 5-phospho-alpha-D-ribose 1-diphosphate
Step 5 of 9: Putative imidazole glycerol phosphate synthase subunit HisF, gene hisF, UniProt Q9S4H7, EC 4.3.2.10
  5-[(5-phospho-1-deoxy-D-ribulos-1-ylimino)methylamino]-1-(5-phospho-beta-D-ribosyl)imidazole-4-carboxamide + L-glutamine = D-erythro-1-(imidazol-4-yl)glycerol 3-phosphate + 5-amino-1-(5-phospho-beta-D-ribosyl)imidazole-4-carboxamide + L-glutamate + H(+) [RHEA:24793]
  Location: Cytoplasm
Step 5 of 9: Imidazole glycerol phosphate synthase subunit HisH, gene hisH, UniProt Q9S4H8, EC 4.3.2.10, 3.5.1.2
  5-[(5-phospho-1-deoxy-D-ribulos-1-ylimino)methylamino]-1-(5-phospho-beta-D-ribosyl)imidazole-4-carboxamide + L-glutamine = D-erythro-1-(imidazol-4-yl)glycerol 3-phosphate + 5-amino-1-(5-phospho-beta-D-ribosyl)imidazole-4-carboxamide + L-glutamate + H(+) [RHEA:24793]
  L-glutamine + H2O = L-glutamate + NH4(+) [RHEA:15889]
  Location: Cytoplasm
